Operon: sodA
Species: Escherichia coli K-12 MG1655
Database: RegulonDB 14.5
Location: 4100810-4101430, forward strand
Promoter sequences: the transcription start is the capital letter

Genes in order:
1. sodA (b3908): superoxide dismutase (Mn)

Transcription units:
- sodA, from promoter sodAp (sigma70), start -51 from sodA, sequence tacgaaaagtacggcattgataatcattttcaatatcatttaattaactataatgaaccaActgcttacgcggcattaaca; activated by SoxR, CRP-cyclic-AMP, MarA, Rob, SoxS; repressed by [2Fe-2S] cluster, ArcA-phosphorylated, FNR, IHF, FnrS, RyhB; ends at a mapped terminator. Weak evidence, PMID 3520487, 17462026, 35456749, 21272324, 23274360, 29659799, 12889026.
